EC 1.3.99.25: carvone reductase (BRENDA)
Reaction: (+)-dihydrocarvone + acceptor = (-)-Carvone + reduced acceptor
Class: Oxidoreductases > Acting on the CH-CH group of donors > With unknown physiological acceptors
KEGG pathways: Biosynthesis of secondary metabolites; Limonene and pinene degradation
MetaCyc pathways: (4R)-carveol and (4R)-dihydrocarveol degradation; (4S)-carveol and (4S)-dihydrocarveol degradation

van der Werf, M.J.; Boot, A.M. Metabolism of carveol and dihydrocarveol in Rhodococcus erythropolis DCL14 (2000), Microbiology, 146, 1129-1141.
Organisms: Rhodococcus erythropolis, Rhodococcus erythropolis DCL14
Protein: DCL14 [Rhodococcus erythropolis, Rhodococcus erythropolis DCL14]
Natural substrates and products: the enzyme participates in the carveol and dihydrocarveol degradation pathway of Rhodococcus erythropolis DCL14 [Rhodococcus erythropolis, Rhodococcus erythropolis DCL14]
Substrates and products: (4R)-carvone + reduced acceptor -> ? (transient accumulation of (1R,4R)-dihydrocarvone is observed. Upon longer incubation, this compound is converted mainly into (1R,2R,4R)-dihydrocarveol and traces of (1R,2S,4R)-neo-dihydrocarveol) [Rhodococcus erythropolis]; (4S)-carvone + reduced acceptor -> (1R,4S)-iso-dihydrocarvone + acceptor (under aerobic conditions, only traces of (iso-)dihydrocarvone accumulate. Under anaerobic conditions much larger quantities of these compounds accumulate. The enzyme requires an unknown cofactor, which is different from NAD+, NADP+ or a flavin) [Rhodococcus erythropolis]
Source tissue: culture condition:monoterpene-grown cell [Rhodococcus erythropolis]
pH optimum: 8 [Rhodococcus erythropolis]
Stability: dialysis results in a complete loss of carvone reductase activity [Rhodococcus erythropolis]